Curated chemical-gene interactions, Comparative Toxicogenomics Database
Organism: Cricetulus griseus

Effects on cell and tissue processes:
- [[the compound co-treated with beta-Naphthoflavone] results in increased metabolism of 2-amino-1-methyl-6-phenylimidazo(4,5-b)pyridine] which results in increased cellular response to DNA damage stimulus, in Lung, Fibroblasts, Cell Line (PMID 30842367)
- [[the compound co-treated with beta-Naphthoflavone] results in increased metabolism of Benzo(a)pyrene] which results in increased cellular response to DNA damage stimulus, in Lung, Fibroblasts, Cell Line (PMID 30842367)
- [[the compound co-treated with beta-Naphthoflavone] results in increased metabolism of Caffeine] which results in increased cellular response to DNA damage stimulus, in Lung, Fibroblasts, Cell Line (PMID 30842367)
- [[the compound co-treated with beta-Naphthoflavone] results in increased metabolism of Chlorpheniramine] which results in increased cellular response to DNA damage stimulus, in Lung, Fibroblasts, Cell Line (PMID 30842367)
- [[the compound co-treated with beta-Naphthoflavone] results in increased metabolism of coumarin] which results in increased cellular response to DNA damage stimulus, in Lung, Fibroblasts, Cell Line (PMID 30842367)
- [[the compound co-treated with beta-Naphthoflavone] results in increased metabolism of Cyclophosphamide] which results in increased cellular response to DNA damage stimulus, in Lung, Fibroblasts, Cell Line (PMID 30842367)
- [[the compound co-treated with beta-Naphthoflavone] results in increased metabolism of Diclofenac] which results in increased cellular response to DNA damage stimulus, in Lung, Fibroblasts, Cell Line (PMID 30842367)
- [[the compound co-treated with beta-Naphthoflavone] results in increased metabolism of Lansoprazole] which results in increased cellular response to DNA damage stimulus, in Lung, Fibroblasts, Cell Line (PMID 30842367)
- [[the compound co-treated with beta-Naphthoflavone] results in increased metabolism of Piroxicam] which results in increased cellular response to DNA damage stimulus, in Lung, Fibroblasts, Cell Line (PMID 30842367)
- [[the compound co-treated with beta-Naphthoflavone] results in increased metabolism of 2-amino-1-methyl-6-phenylimidazo(4,5-b)pyridine] which results in increased micronucleus organization, in Lung, Fibroblasts, Cell Line (PMID 30842367)
- [[the compound co-treated with beta-Naphthoflavone] results in increased metabolism of Benzo(a)pyrene] which results in increased micronucleus organization, in Lung, Fibroblasts, Cell Line (PMID 30842367)
- [[the compound co-treated with beta-Naphthoflavone] results in increased metabolism of Caffeine] which results in increased micronucleus organization, in Lung, Fibroblasts, Cell Line (PMID 30842367)
- [[the compound co-treated with beta-Naphthoflavone] results in increased metabolism of Chlorpheniramine] which results in increased micronucleus organization, in Lung, Fibroblasts, Cell Line (PMID 30842367)
- [[the compound co-treated with beta-Naphthoflavone] results in increased metabolism of coumarin] which results in increased micronucleus organization, in Lung, Fibroblasts, Cell Line (PMID 30842367)
- [[the compound co-treated with beta-Naphthoflavone] results in increased metabolism of Cyclophosphamide] which results in increased micronucleus organization, in Lung, Fibroblasts, Cell Line (PMID 30842367)
- [[the compound co-treated with beta-Naphthoflavone] results in increased metabolism of Diclofenac] which results in increased micronucleus organization, in Lung, Fibroblasts, Cell Line (PMID 30842367)
- [[the compound co-treated with beta-Naphthoflavone] results in increased metabolism of Lansoprazole] which results in increased micronucleus organization, in Lung, Fibroblasts, Cell Line (PMID 30842367)
- [[the compound co-treated with beta-Naphthoflavone] results in increased metabolism of Piroxicam] which results in increased micronucleus organization, in Lung, Fibroblasts, Cell Line (PMID 30842367)

Compound: Phenobarbital (MeSH D010634)
